Regulated operon: yyaD
Organism: Bacillus subtilis 168
Source: DBTBS 4.1

Genes
Genes Synonyms Direction Genome position Function COG ID
yyaD
- 4203424..4204440 COG3949S

Operon evidence: Genome analysis
Reference: Eichenberger P, et al. (2003)

Promoters

Binding factor Regulation Location Absolute position Binding seq.(cis-element) Experimental evidence
SigE Promoter -39:+6 4204471..4204515 TATGGCATGTTTGCTTTCCTTTATTTATATAGTAACAATAACGGG Eichenberger P, et al. (2003): AR, 5'-RACE-PCR

Terminator

Terminator sequence Absolute position Position from stop codon Free energy [kcal/mol] Downstream of
CGGGTATCTTGATTGCTCTTATGATCAGTTTTTTTGTACAATA
         >>>>>        <<<<<
4203380..4203397
27..44
-5.1
yyaD
